HMGCS1: pathway-derived functional interactions
Reactome functional interaction network. Organism: Homo sapiens.

- HMGCS1 is acted on by [expression control] PPARA, SREBF1, SREBF2.